Quinate degradation (SEED subsystem)

A scenario is the conversion of a defined substrate into a defined product. Each reaction list is pooled over the scenarios named above it and their alternative paths, so a single conversion may use only some of its reactions.

Scenario: Quinate to Protocatechuate
  Pyrroloquinoline-quinone + Quinate => 5-Dehydroquinate + PQQH2 (EC 1.1.5.8, 1.1.99.25)
  5-Dehydroquinate <=> H2O + 3-Dehydroshikimate (EC 4.2.1.10)
  3-Dehydroshikimate => H2O + Protocatechuate (EC 4.2.1.118)
  NADP + Shikimate <=> NADPH + H+ + 3-Dehydroshikimate (EC 1.1.1.25, 1.1.1.282)